UREA CYCLE in an organism that the file does not name
Subsystem of OptFlux repository model iCyj826, a genome-scale metabolic model of an organism that the file does not name. It holds 1 reaction and 2 genes.
The model file names no subsystems; reactions are grouped by the subsystem or pathway that their identifiers have in BiGG, VMH, KEGG or MetaCyc, so a group may be only a fragment of its pathway.

1. carbamoyl-phosphate synthase (rxn07456), EC 6.3.5.5
   NH3 + 2 ATP + H2CO3 → H+ + 2 ADP + Phosphate + Carbamoylphosphate  (cytosol)
   Genes: Cyan7822_3179 and Cyan7822_0772

Genes: Cyan7822_3179, Cyan7822_0772